Kinetic measurements of one enzymatic reaction
Escherichia coli: enzyme, ttdT (P39414). Source: The L-tartrate/succinate antiporter TtdT (YgjE) of L-tartrate fermentation in Escherichia coli (PMID 17172328).
  - forward direction; rate law Michaelis-Menten; 37 °C; Vmax 1.833e-06 mol s^-1 g^-1, Km(L-Tartrate) 0.0007 M
  - forward direction; rate law Michaelis-Menten; 37 °C; Km(Succinate) 0.0004 M, Vmax 2.667e-07 mol s^-1 g^-1

Reaction: Succinate + L-Tartrate <-> Succinate + L-Tartrate (SABIO-RK)